ADGRE5 (Homo sapiens): relations recorded in Comparative Toxicogenomics Database
This database curates links between chemicals and genes. Its gene-to-gene pairs are inferred by rule, often only because both genes are linked to the same chemical, so the cited papers may not show a direct effect.

ADGRE5 has its expression controlled by TGFB1 [PMID 30165855].
ADGRE5 is affected by (-)-demecolcine [PMID 23649840]; 17beta-estradiol [PMID 23019147, 30165855]; 2-methylcholine [PMID 21179406]; Arsenic Trioxide [PMID 19128835]; Copper [PMID 24690739]; Delta(9)-tetrahydrocannabinol [PMID 18163980]; Resveratrol [PMID 21738342]; aflatoxin B1 [PMID 20106945]; all-trans-retinoic acid [PMID 23724009, 33167477]; avobenzone [PMID 31016361]; benzo[a]pyrene [PMID 20064835, 22228805, 22300585, 27901495, 30453624, 32234424]; beta-naphthoflavone [PMID 32858204]; bisphenol A [PMID 29275510, 33296240]; cadmium atom [PMID 35301059]; calcitriol [PMID 16002434]; copper(II) sulfate [PMID 19549813]; cortisol [PMID 21267416]; disulfiram [PMID 24690739]; entinostat [PMID 27188386]; genistein [PMID 21738342]; hydrogen peroxide [PMID 20044591]; isotretinoin [PMID 20436886]; lithium chloride [PMID 23527032]; nickel atom [PMID 24768652, 25583101]; quercetin [PMID 21738342].
ADGRE5 is affected by sodium dodecyl sulfate [PMID 31734321]; sulforaphane [PMID 31838189]; troglitazone [PMID 15785241]; valproic acid [PMID 25979313, 29154799].